4-imino-1,3-diazabicyclo(3.1.0)hexan-2-one
Homo sapiens, Comparative Toxicogenomics Database, MeSH C014919

Effects on cell and tissue processes:
- 4-imino-1,3-diazabicyclo(3.1.0)hexan-2-one promotes the reaction [FOXM1 mutant form results in increased cellular senescence], in Bone and Bones, Cell Line, Tumor (PMID 22094256)
- FOXM1 protein inhibits the reaction [4-imino-1,3-diazabicyclo(3.1.0)hexan-2-one promotes the reaction [FOXM1 mutant form results in increased cellular senescence]], in Bone and Bones, Cell Line, Tumor (PMID 22094256)
- [4-imino-1,3-diazabicyclo(3.1.0)hexan-2-one results in increased abundance of 8-Hydroxy-2'-Deoxyguanosine] which results in increased positive regulation of apoptotic process, in Tumor Cells, Cultured (PMID 10930529)
- 4-imino-1,3-diazabicyclo(3.1.0)hexan-2-one results in increased positive regulation of apoptotic process, in Tumor Cells, Cultured (PMID 10930529)
- Acetylcysteine inhibits the reaction [4-imino-1,3-diazabicyclo(3.1.0)hexan-2-one results in increased positive regulation of apoptotic process], in Tumor Cells, Cultured (PMID 10930529)
- Buthionine Sulfoximine promotes the reaction [4-imino-1,3-diazabicyclo(3.1.0)hexan-2-one results in increased positive regulation of apoptotic process], in Tumor Cells, Cultured (PMID 10930529)
